Class: enzyme

Ligands:
compound 23 [PMID: 35816678] (inhibitor, inhibition; pIC50 7.1; human; PMID 35816678)
compound 8 [PMID: 17480064] (inhibitor, inhibition; pIC50 5.5; human; PMID 17480064)

Target: ribosomal protein S6 kinase A4
Family: MSK subfamily
Genes: human RPS6KA4; mouse Rps6ka4; rat Rps6ka4